A biochemical reaction

[Equation]
Sulfoacetaldehyde + Orthophosphate <=> Acetyl phosphate + Sulfite

[Compounds]
- Orthophosphate (C00009, H3PO4)
- Sulfite (C00094, H2SO3)
- Acetyl phosphate (C00227, C2H5O5P)
- Sulfoacetaldehyde (C00593, C2H4O4S)

[Substrate-product pairs]
- Sulfite / Sulfoacetaldehyde (RC02903)
- Acetyl phosphate / Sulfoacetaldehyde (RC02909)

[Pathways]
- Taurine and hypotaurine metabolism (map00430)
- Metabolic pathways (map01100)

The reaction described above: acetyl-phosphate:sulfite S-acetyltransferase (acyl-phosphate hydrolysing, 2-oxoethyl-forming)
KEGG reaction R05651

[Enzymes]
- sulfoacetaldehyde acetyltransferase (EC 2.3.3.15)

[Orthologs]
- sulfoacetaldehyde acetyltransferase (xsc, K03852)

[Comment]
- Xsc, gb:AF305552

[Cross-references]
- RHEA: 24207
